LDHB: innate immunity interactions
Curated in InnateDB. Organism: Homo sapiens.

- IL7R interacts with LDHB (physical association). anti bait coimmunoprecipitation, CD4-positive helper T cell, PMID 20167604
- LDHB physically interacts with CTNNB1 (physical interaction). coimmunoprecipitation, kidney cell line, PMID 15492215
- LMNA interacts with LDHB (physical association; LDHB dna). chromatin immunoprecipitation assay, fibroblast of dermis, dermis, PMID 24782521
- RNF2 interacts with LDHB (physical association). anti bait coimmunoprecipitation, epithelial cell, prostate gland, PMID 24457600; affinity chromatography technology, PMID 24457600
- SUZ12 interacts with LDHB (physical association). anti bait coimmunoprecipitation, epithelial cell, prostate gland, PMID 24457600; affinity chromatography technology, PMID 24457600